IAT4 / YDR391C (SGD:S000002799)
GO-CAM causal activity model. Organism: Saccharomyces cerevisiae S288C.

Annotated activities:
- IAT4 has aralkylamine N-acetyltransferase activity; part of melatonin biosynthetic process [PMID 40344241]
- IAT4 has no recorded molecular function [GO_REF:0000015]
Other statements:
- IAT4 (located in cytoplasm) [PMID 14562095]
- IAT4 (located in nucleus) [PMID 14562095]